Pathway figure: Combined Transcriptome and Metabolome Analysis of Alfalfa Response to Thrips Infection
Paper: Combined Transcriptome and Metabolome Analysis of Alfalfa Response to Thrips Infection. Zhiqiang Zhang, et al. Genes (Basel). 2021 Dec;12(12):1967. PMC8701657, F6

Caption: The differentially expressed genes and differentially accumulated metabolites simultaneously mapped to the KEGG pathway diagram. (A) The differentially expressed genes and differentially accumulated metabolites simultaneously mapped to the isoflavonoid biosynthesis (ko00943). (B) The differentially expressed genes and differentially accumulated metabolites simultaneously mapped to the flavonoid biosynthesis (ko00941). Green color represents a significant downregulation of the gene or metabolite, red color represents a significant upregulation of the gene or metabolite, and blue color represents a gene that is both upregulated and downregulated.
